MNXR144751: rll_494

Reaction: 65 UDP (MNXM1102128) + 10 POLYS (MNXM12715) + 56 dTDP (MNXM152) = 10 UDP-alpha-D-galactose (MNXM1104754) + 56 dTDP-beta-L-rhamnose (MNXM1106112) + 55 UDP-alpha-D-glucose (MNXM1364019)
Not balanced or not checked.
Compounds:
- UDP (MNXM1102128; chebi:58223), C9H11N2O12P2, charge -3, SMILES O=C1C=CN([C@@H]2O[C@H](COP(=O)([O-])OP(=O)([O-])[O-])[C@@H](O)[C@H]2O)C(=O)N1
- POLYS (MNXM12715; seedM:cpd16232)
- dTDP (MNXM152; chebi:58369), C10H13N2O11P2, charge -3, SMILES CC1=CN([C@H]2C[C@H](O)[C@@H](COP(=O)([O-])OP(=O)([O-])[O-])O2)C(=O)NC1=O
- UDP-alpha-D-galactose (MNXM1104754; chebi:66914), C15H22N2O17P2, charge -2, SMILES O=C1C=CN([C@@H]2O[C@H](COP(=O)([O-])OP(=O)([O-])O[C@H]3O[C@H](CO)[C@H](O)[C@H](O)[C@H]3O)[C@@H](O)[C@H]2O)C(=O)N1
- dTDP-beta-L-rhamnose (MNXM1106112; chebi:57510), C16H24N2O15P2, charge -2, SMILES CC1=CN([C@H]2C[C@H](O)[C@@H](COP(=O)([O-])OP(=O)([O-])O[C@H]3O[C@@H](C)[C@H](O)[C@@H](O)[C@H]3O)O2)C(=O)NC1=O
- UDP-alpha-D-glucose (MNXM1364019; chebi:58885), C15H22N2O17P2, charge -2, SMILES O=C1C=CN([C@@H]2O[C@H](COP(=O)([O-])OP(=O)([O-])O[C@H]3O[C@H](CO)[C@@H](O)[C@H](O)[C@H]3O)[C@@H](O)[C@H]2O)C(=O)N1

The same reaction in each source database:
- ModelSEED rxn11301 (rll_494): 5.5 UDP-glucose + UDP-galactose + 5.6 dTDP-rhamnose = 6.5 UDP + 5.6 dTDP + POLYS
